Data on one enzyme class from the literature (BRENDA)

Natural substrates and products:
- PP2Cm interacts with the BCKD E2 subunit and competes with the BCKD kinase in a substrate-dependent and mutually exclusive manner; Mus musculus [BRENDA reference 732061]
- [3-methyl-2-oxobutanoate dehydrogenase (lipoamide)] phosphate + H2O -> [3-methyl-2-oxobutanoate dehydrogenase (lipoamide)] + phosphate; Bos taurus, Rattus norvegicus [Damuni 1987, Fatania 1983, Damuni 1988, Damuni 1984, Damuni 1986, Paul 1983]
- [3-methyl-2-oxobutanoate dehydrogenase (lipoamide)] phosphate + H2O -> [3-methyl-2-oxobutanoate dehydrogenase (lipoamide)] + phosphate (role in breakdown of essential branched-chain amino acids); Bos taurus [Bradford 1985]

Substrates and products:
- inactive with phosphorylase a and with 4-nitrophenyl phosphate; Bos taurus [Damuni 1987]
- 4-nitrophenyl phosphate + H2O -> 4-nitrophenol + phosphate; Homo sapiens [Dolatabad 2019]
- [3-methyl-2-oxobutanoate dehydrogenase (2-methylpropanoyl-transferring)] phosphate + H2O -> [3-methyl-2-oxobutanoate dehydrogenase (2-methylpropanoyl-transferring)] + phosphate; Rattus norvegicus [White 2018]
- [3-methyl-2-oxobutanoate dehydrogenase (lipoamide)] phosphate + H2O -> [3-methyl-2-oxobutanoate dehydrogenase (lipoamide)] + phosphate (catalyzes the release of phosphate from both sites on the alpha-subunit of the branched-chain 2-oxo acid dehydrogenase E1 component, which results in reactivation of the complex); Bos taurus [Bradford 1985]
- [ATP-citrate lyase] phosphate + H2O -> [ATP-citrate lyase] + phosphate; Rattus norvegicus [White 2018]

Metals and ions:
- active in absence of divalent cation; Bos taurus [Damuni 1988, Damuni 1984]
- Mg2+ (required); Bos taurus [Fatania 1983]
- Mg2+ (two Mg2+ ions are located in the active site of wild-type); Homo sapiens [Dolatabad 2019]
- Mn2+ (Mn2+ may substitute for Mg2+); Homo sapiens [Dolatabad 2019]

Activators (+):
- histone H3 (stimulates at 0.036 mg/ml); Bos taurus [Damuni 1988]
- poly(L-arginine) (stimulates 1.5-3fold at 0.0036 mg/ml); Bos taurus [Damuni 1988, Damuni 1984]
- poly(L-lysine) (stimulates 1.5-3fold at 0.0036 mg/ml); Bos taurus [Damuni 1988, Damuni 1984]
- protamine (stimulates 1.5-3fold at 0.0036 mg/ml); Bos taurus [Damuni 1988, Damuni 1984]
- simvastatin; Rattus norvegicus [Knapik-Czajka 2014]
- Skeletal muscle factor (stimulates); Rattus norvegicus [Paul 1983]

Inhibitors (-):
- little inhibitory effect: AMP; little inhibitory effect: GMP; little inhibitory effect: NAD+; little inhibitory effect: NADH; little inhibitory effect: UMP; Bos taurus [Damuni 1988, Damuni 1984]
- little inhibitory effect: nucleoside monophosphates; little inhibitory effect: protein phosphatase inhibitor 1 and inhibitor 2; Bos taurus [Damuni 1987]
- acetyl-CoA; Bos taurus [Damuni 1987]
- acyl-CoA; Bos taurus [Damuni 1988]
- acyl-CoA (inhibition is partially reversed by Mg2+); Bos taurus [Damuni 1984]
- ADP (50% inhibition at 400 mM; inhibition is completely reversed by Mg2+); Bos taurus [Damuni 1988, Damuni 1984]
- ADP (inhibition is completely reversed by Mg2+; inhibition is completely reversed by spermine); Bos taurus [Damuni 1987]
- ATP (50% inhibition at 200 mM; inhibition is completely reversed by Mg2+); Bos taurus [Damuni 1988, Damuni 1984]
- ATP (completely reversed by spermine; inhibition is completely reversed by Mg2+); Bos taurus [Damuni 1987]
- CDP (50% inhibition at 400 mM; inhibition is completely reversed by Mg2+); Bos taurus [Damuni 1988, Damuni 1984]
- CoA; Bos taurus [Damuni 1987, Damuni 1988]
- CoA (inhibition is not reversed by Mg2+); Bos taurus [Damuni 1984]
- CTP (50% inhibition at 250 mM; inhibition is completely reversed by Mg2+); Bos taurus [Damuni 1988, Damuni 1984]
- GDP (50% inhibition at 200 mM; inhibition is completely reversed by Mg2+); Bos taurus [Damuni 1988, Damuni 1984]
- GDP (inhibition is completely reversed by Mg2+; inhibition is completely reversed by spermine); Bos taurus [Damuni 1987]
- GTP (50% inhibition at 60 mM; inhibition is completely reversed by Mg2+); Bos taurus [Damuni 1988, Damuni 1984]
- GTP (inhibition is completely reversed by Mg2+; inhibition is completely reversed by spermine); Bos taurus [Damuni 1987]
- guanosine 5'-(beta,gamma-imido)triphosphate; Bos taurus [Damuni 1988, Damuni 1984]
- heparin; Bos taurus [Damuni 1988]
- heparin (50% inhibition at 0.002 mg/ml, partially reversed by Mg2+); Bos taurus [Damuni 1984]
- Inhibitor protein (BCKDH phosphatase inhibitor protein, inhibits at nanomolar concentrations); Bos taurus [Damuni 1987]
- Inhibitor protein (non competitive; purification of heat- and acid-stable inhibitor protein, which regulates activity); Bos taurus [Damuni 1986]
- Inhibitor protein (purification of heat- and acid-stable inhibitor protein, which regulates activity); Bos taurus [Damuni 1988]
- isobutyryl-CoA; Bos taurus [Damuni 1987]
- isovaleryl-CoA; Bos taurus [Damuni 1987]
- nucleoside diphosphates; Bos taurus [Damuni 1987]
- nucleoside diphosphates (inhibition is completely reversed by Mg2+); Bos taurus [Damuni 1988]
- nucleoside triphosphates; Bos taurus [Damuni 1987]
- nucleoside triphosphates (inhibition is completely reversed by Mg2+); Bos taurus [Damuni 1988]
- UDP (50% inhibition at 250 mM; inhibition is completely reversed by Mg2+); Bos taurus [Damuni 1988, Damuni 1984]
- UTP (50% inhibition at 100 mM; inhibition is completely reversed by Mg2+); Bos taurus [Damuni 1988, Damuni 1984]

Ki:
- 0.00000013 mM for Inhibitor protein (pH 7.3, 30°C); Bos taurus [Damuni 1988, Damuni 1986]

KM:
- 3.8 mM for 4-nitrophenyl phosphate (mutant N94K, presence of Mn2+, 30°C, pH 7.5); Homo sapiens [Dolatabad 2019]
- 39.8 mM for 4-nitrophenyl phosphate (mutant N94K, presence of Mg2+, 37°C, pH 7.5); Homo sapiens [Dolatabad 2019]
- 4.8 mM for 4-nitrophenyl phosphate (wild-type, presence of Mn2+, 30°C, pH 7.5); Homo sapiens [Dolatabad 2019]
- 50.9 mM for 4-nitrophenyl phosphate (wild-type, presence of Mg2+, 37°C, pH 7.5); Homo sapiens [Dolatabad 2019]

kcat:
- 0.5 s-1 for 4-nitrophenyl phosphate (mutant N94K, presence of Mg2+, 37°C, pH 7.5); Homo sapiens [Dolatabad 2019]
- 1 s-1 for 4-nitrophenyl phosphate (wild-type, presence of Mg2+, 37°C, pH 7.5); Homo sapiens [Dolatabad 2019]
- 22.9 s-1 for 4-nitrophenyl phosphate (mutant N94K, presence of Mn2+, 30°C, pH 7.5); Homo sapiens [Dolatabad 2019]
- 40.9 s-1 for 4-nitrophenyl phosphate (wild-type, presence of Mn2+, 30°C, pH 7.5); Homo sapiens [Dolatabad 2019]

Specific activity:
- 0.158 µmol/min/mg; Bos taurus [Damuni 1988]
- 0.24 µmol/min/mg; Bos taurus [Damuni 1984]
- 2.328 µmol/min/mg; Bos taurus [Damuni 1987]
- 22.86 µmol/min/mg; Bos taurus [Damuni 1986]

Function:
- malfunction (Simvastatin administration increases BCKDH activity state and stimulates branched-chain amino acids (BCAAs) catabolism in rats fed with the low protein diet In contrast to rats subjected to protein restriction simvastatin has no effect on liver BCKDH activity in rats fed with the standard diet); Rattus norvegicus [Knapik-Czajka 2014]
- physiological function (inhibition of the kinase BDK or overexpression of the phosphatase PPM1K that regulate branched-chain ketoacid dehydrogenase BCKDH, lowers circulating branched-chain amino acid levels, reduces hepatic steatosis, and improves glucose tolerance in the absence of weight loss in Zucker fatty rats. ATP-citrate lyase is an alternate substrate of BDK and PPM1K. BDK and PPM1K transcript levels are increased and repressed, respectively, in response to fructose feeding or expression of the ChREBP-b transcription factor); Rattus norvegicus [White 2018]

Expression:
- branched-chain amino acid (BCAA) controls PP2Cm gene transcription; Mus musculus [BRENDA reference 732061]
- down-regulated (skeletal muscle); Mus musculus [BRENDA reference 732061]
- up-regulated (PP2Cm expression is highly enriched in brain, heart, liver, kidney and diaphragm); Mus musculus [BRENDA reference 732061]

Localisation:
- mitochondrion; Bos taurus, Rattus norvegicus, Homo sapiens [Damuni 1987, Fatania 1983, Damuni 1984, Damuni 1986, Paul 1983, Bradford 1985, Dolatabad 2019]
- mitochondrion (inner membrane-matrix compartment); Bos taurus [Damuni 1988]

Source tissue:
- brain; Mus musculus [BRENDA reference 732061]
- diaphragm; Mus musculus [BRENDA reference 732061]
- heart; Mus musculus [BRENDA reference 732061]
- kidney; Bos taurus, Mus musculus [Damuni 1987, Fatania 1983, Damuni 1988, Damuni 1984, Damuni 1986, BRENDA reference 732061]
- liver; Rattus norvegicus, Mus musculus [Paul 1983, BRENDA reference 732061, Knapik-Czajka 2014]
- skeletal muscle; Mus musculus [BRENDA reference 732061]

Variants:
- motifs responsible for PP2Cm and E2 interaction: using deletion mutants it is shown that the region between the residues 46 and 61 is critical to the association of PP2Cm with the complex; Mus musculus [BRENDA reference 732061]
- A193X (single-nucleotide polymorphisms (SNPs) in human PP2Cm: mutant demonstrate basal activity against branched-chain alpha-keto dehydrogenase (BCKD) but impaired responsiveness to branched-chain-alpha-keto acids (BCKAs)); Homo sapiens [BRENDA reference 732061]
- E321K (single-nucleotide polymorphisms (SNPs) in human PP2Cm: mutant demonstrate basal activity against branched-chain alpha-keto dehydrogenase (BCKD) but impaired responsiveness to branched-chain-alpha-keto acids (BCKAs). Mutant is not detected by immunoblot using human PP2Cm antibody. Therefore, it remains unclear whether this mutant is phosphatase dead due to loss-of-function mutations or unstable due to premature truncation); Homo sapiens [BRENDA reference 732061]
- F359X (single-nucleotide polymorphisms (SNPs) in human PP2Cm: frameshift mutant shows no phosphatase activity at basal or after branched-chain-alpha-keto acids (BCKA) treatment. Mutant is not detected by immunoblot using human PP2Cm antibody. Therefore, it remains unclear whether this mutant is phosphatase dead due to loss-of-function mutations or unstable due to premature truncation); Homo sapiens [BRENDA reference 732061]
- I167T (single-nucleotide polymorphisms (SNPs) in human PP2Cm: mutation has no an elevated activity compared to wild-type); Homo sapiens [BRENDA reference 732061]
- N94K (missense mutant due to single nucleotide polymorphism. Mutation significantly impairs Mg2+-dependent catalytic activity and induces a conformational change in the key residue in coordinating the Mg2+ in the active site); Homo sapiens [Dolatabad 2019]
- N94K (single-nucleotide polymorphisms (SNPs) in human PP2Cm: mutation has no impact on PP2Cm activity); Homo sapiens [BRENDA reference 732061]

Subunits:
- 1 * 33000, catalytic subunit, SDS-PAGE; Bos taurus [Damuni 1987]
- enzyme is associated with the 3-methyl-2-oxobutanoate dehydrogenase complex; Bos taurus [Damuni 1988]
- dimer (alpha,beta); Bos taurus [Bradford 1985]

Molecular weight:
- 230000 Da (gel filtration, under conditions of high dilution, low MW form); Bos taurus [Damuni 1984]
- 33000 Da (1 * 33000, catalytic subunit, SDS-PAGE); Bos taurus [Damuni 1987]
- 460000 Da (gel filtration); Bos taurus [Damuni 1987, Damuni 1988, Damuni 1984]
- 460000 Da (high MW form); Bos taurus [Damuni 1984]

pH optimum:
- 7-7.3; Bos taurus [Damuni 1984]

Storage:
- -20°C, stable for at least 6 months; Bos taurus [Damuni 1987]
- -80°C, stable for at least 2 weeks; Bos taurus [Fatania 1983]
- 4°C, partially purified enzyme stable for several weeks; Bos taurus [Damuni 1984]

Crystal structure:
- mutant N94K, three Mg2+ ions are located in the active site of mutant N94K instead of two Mg2+ ions in the PPM1K wild type; Homo sapiens [Dolatabad 2019]

Cloning:
- expressed in HEK293 cells; Homo sapiens [BRENDA reference 732061]
- expression in Escherichia coli; Homo sapiens [Dolatabad 2019]

Purification:
- a high and a low MW form; Bos taurus [Damuni 1984]
- catalytic subunit; Bos taurus [Damuni 1987]

Enzyme: EC 3.1.3.52: [3-methyl-2-oxobutanoate dehydrogenase (2-methylpropanoyl-transferring)]-phosphatase.
Protein:
- Bos taurus, Mus musculus, Rattus norvegicus [Damuni 1987, Fatania 1983, Damuni 1988, Damuni 1984, Damuni 1986, Bradford 1985, BRENDA reference 732061, Knapik-Czajka 2014]
- male Sprague-Dawley; Rattus norvegicus [Paul 1983]
- Ppm1k (D4A7X5); Rattus norvegicus [White 2018]
- PPM1K (Q8N3J5); Homo sapiens [BRENDA reference 732061, Dolatabad 2019]
Names used:
- alpha-ketoacid dehydrogenase; Rattus norvegicus [Knapik-Czajka 2014]
- BCKDH; Rattus norvegicus [Knapik-Czajka 2014]
- PP2Cm; Mus musculus, Homo sapiens [BRENDA reference 732061, Dolatabad 2019]
- PPM1K; Rattus norvegicus, Homo sapiens [White 2018, Dolatabad 2019]

References:
[Damuni 1987] Damuni, Z.; Reed, L.J. Purification and properties of the catalytic subunit of the branched-chain alpha-keto acid dehydrogenase phosphatase from bovine kidney mitochondria (1987), J. Biol. Chem., 262, 5129-5132.
[Fatania 1983] Fatania, H.R.; Patston, P.A.; Randle, P.J. Dephosphorylation and reactivation of phosphorylated purified ox-kidney branched-chain dehydrogenase complex by co-purified phosphatase (1983), FEBS Lett., 158, 234-238.
[Damuni 1988] Damuni, Z.; Reed, L.J. Branched-chain alpha-keto acid dehydrogenase phosphatase and its inhibitor protein from bovine kidney (1988), Methods Enzymol., 166, 321-329.
[Damuni 1984] Damuni, Z.; Merryfield, M.L.; Humphreys, J.S.; Reed, L.J. Purification and properties of branched-chain alpha-keto acid dehydrogenase phosphatase from bovine kidney (1984), Proc. Natl. Acad. Sci. USA, 81, 4335-4338.
[Damuni 1986] Damuni, Z.; Humphreys, J.S.; Reed, L.J. A potent, heat-stable protein inhibitor of [branched-chain alpha-keto acid dehydrogenase]-phosphatase from bovine kidney mitochondria (1986), Proc. Natl. Acad. Sci. USA, 83, 285-289.
[Paul 1983] Paul, H.S.; Adibi, S.A. Mechanism of activation of hepatic branched-chain alpha-ketoacid dehydrogenase by a muscle factor (1983), J. Biol. Chem., 258, 11471-11475.
[Bradford 1985] Bradford, A.P.; Cook, K.G.; Yeaman, S.J. Control of branched-chain 2-oxo acid dehydrogenase complex by reversible phosphorylation (1985), Biochem. Soc. Trans., 13, 745-746.
[BRENDA reference 732061] BRENDA reference 732061 
[Knapik-Czajka 2014] Knapik-Czajka, M. Simvastatin increases liver branched-chain alpha-ketoacid dehydrogenase activity in rats fed with low protein diet (2014), Toxicology, 325, 107-114.
[White 2018] White, P.J.; McGarrah, R.W.; Grimsrud, P.A.; Tso, S.C.; Yang, W.H.; Haldeman, J.M.; Grenier-Larouche, T.; An, J.; Lapworth, A.L.; Astapova, I.; Hannou, S.A.; George, T.; Arlotto, M.; Olson, L.B.; Lai, M.; Zhang, G.F.; Ilkayeva, O.; Herman, M.A.; Wynn, R.M.; Chuang, D.T.; Newgard, C.B. The BCKDH kinase and phosphatase integrate BCAA and lipid metabolism via regulation of ATP-citrate lyase (2018), Cell Metab., 27, 1281-1293 .
[Dolatabad 2019] Dolatabad, M.; Guo, L.; Xiao, P.; Zhu, Z.; He, Q.; Yang, D.; Qu, C.; Guo, S.; Fu, X.; Li, R.; Ge, L.; Hu, K.; Liu, H.; Shen, Y.; Yu, X.; Sun, J.; Zhang, P. Crystal structure and catalytic activity of the PPM1K N94K mutant (2019), J. Neurochem., 148, 550-560 .